Regulon: SoxR regulon
Organism: Salmonella typhimurium LT2
Source: RegPrecise 3
Regulator type: Transcription factor
Regulation mode: activator (repressor)
Size: 2 genes in 2 operons
Method: comparative genomics reconstruction; positions are relative to the first gene's start codon
Biological process: Superoxide stress response
Effector: Paraquat
Regulator family: MerR
Regulator locus tag: STM4266
Regulog: SoxR - Enterobacteriales

Regulated operons:
Operon soxS
  Site: ACCTCAAGTTAACTTGAGGA at -76 (score 7.4)
  soxS (STM4265): Transcriptional activator of superoxide response regulon, AraC family
Operon soxR
  Site: TCCTCAAGTTAACTTGAGGT at -30 (score 7.4)
  soxR (STM4266): Redox-sensitive transcriptional activator, MerR family
